Pathway figure: Gram-Negative Bacterial Lipopolysaccharide Promotes Tumor Cell Proliferation in Breast Implant-Associated Anaplastic Large-Cell Lymphoma
Paper: Gram-Negative Bacterial Lipopolysaccharide Promotes Tumor Cell Proliferation in Breast Implant-Associated Anaplastic Large-Cell Lymphoma. Maria Mempin, et al. Cancers (Basel). 2021 Nov;13(21):5298. PMC8582399, F7

Caption: Proposed mechanism of lipopolysaccharide (LPS) activation in BIA-ALCL via TLR4 pathway. LPS activation of BIA-ALCL cells occurs through an alternative TLR4 pathway rather than T-cell receptor activation whereby the cells no longer require antigen presentation and processing by an APC. This complex is then able to directly activate T-cells, producing a downregulation of the immune response as a means to increase bacterial survival. LBP: LPS binding protein; MD2: myeloid differentiating protein 2; CD14: cluster of differentiation 14; TLR4: Toll-like receptor 4; TRIF: TIR domain-containing adaptor inducing interferon beta; TRAM: TRIF-related adaptor molecule; TIRAP: Toll-interleukin 1 receptor domain-containing adaptor protein; MyD88: myeloid differentiation primary response protein 88; NF-κB: nuclear factor kappa-light-chain-enhancer of activated B cells; MHCII: major histocompatibility complex 2; APC: antigen presentation cell; TCR: T-cell receptor. Figure created with BioRender.com, accessed on 26 November 2020.
